Protoporphyrin-IX biosynthesis in Hydrogenobaculum sp. (strain Y04AAS1)

Class: Porphyrin-containing compound metabolism

Sub-pathway: 5-aminolevulinate from L-glutamyl-tRNA(Glu)
Step 2 of 2: Glutamate-1-semialdehyde 2,1-aminomutase, gene hemL (HY04AAS1_0800), UniProt B4U8M6, EC 5.4.3.8
  (S)-4-amino-5-oxopentanoate = 5-aminolevulinate [RHEA:14265]
  Cofactors: pyridoxal 5'-phosphate
  Location: Cytoplasm
  Evidence for the pathway: by sequence model

Sub-pathway: coproporphyrinogen-III from 5-aminolevulinate
Step 4 of 4: Uroporphyrinogen decarboxylase, gene hemE (HY04AAS1_1200), UniProt B4U9S4, EC 4.1.1.37
  uroporphyrinogen III + 4 H(+) = coproporphyrinogen III + 4 CO2 [RHEA:19865]
  Location: Cytoplasm
  Function: Catalyzes the decarboxylation of four acetate groups of uroporphyrinogen-III to yield coproporphyrinogen-III.
  Evidence for the pathway: by sequence model
